deacetylase of acs and cheY, regulates chemotaxis (cobB, PA1273)

Organism: Pseudomonas aeruginosa PAO1
General function: cofactor biosynthetic process, cobalamin biosynthetic process
Specific function: cobyrinic acid a,c-diamide synthase activity, catalytic activity

Reactions:
NAD + an acetylprotein => Niacinamide + O-acetyl-ADP-ribose + a protein

Metabolites:
Ammonia; Fructose 6-phosphate; Glucosamine 6-phosphate; NAD; Niacinamide; Water

Gene Ontology:
Function: cobyrinic acid a,c-diamide synthase activity; catalytic activity
Process: cofactor biosynthetic process; cobalamin biosynthetic process